EPT1, ethanolaminephosphotransferase 1 (CDP-ethanolamine-specific) (Homo sapiens)
============================================================

Lipid-related gene in the LIPID MAPS Proteome Database (LMP012361). Gene ID 85465. UniProt Q9C0D9.

Synonyms: SELI; SEPI;
Map Location: 2p23.3
EC Number: 2.7.8.1
Summary: This gene encodes a selenoprotein, which contains a selenocysteine (Sec) residue at its active site. The selenocysteine is encoded by the UGA codon that normally signals translation termination. The 3' UTR of selenoprotein genes have a common stem-loop structure, the sec insertion sequence (SECIS), that is necessary for the recognition of UGA as a Sec codon rather than as a stop signal. [provided by RefSeq, Jul 2008]
Biophysicochemical Properties: Kinetic parameters: KM=1.8 uM for CDP-ethanolamine ; Vmax=76.3 pmol/min/mg enzyme with CDP-ethanolamine as substrate ;
Catalytic Activity: CDP-ethanolamine + 1,2-diacyl-sn-glycerol = CMP + a phosphatidylethanolamine
Cofactor: Name=Mg(2+); Xref=ChEBI:CHEBI:18420; Evidence= ; Name=Mn(2+); Xref=ChEBI:CHEBI:29035; Evidence= ;
Function: Catalyzes phosphatidylethanolamine biosynthesis from CDP-ethanolamine. It thereby plays a central role in the formation and maintenance of vesicular membranes. Involved in the formation of phosphatidylethanolamine via 'Kennedy' pathway.
Pathway: Phospholipid metabolism; phosphatidylethanolamine biosynthesis; phosphatidylethanolamine from ethanolamine: step 3/3.
Similarity: Belongs to the CDP-alcohol phosphatidyltransferase class-I family
Subcellular Location: Membrane ; Multi-pass membrane protein
Tissue Specificity: Widely expressed. Abundant in brain, placenta, liver and pancreas, followed by heart, skeletal muscle, lung and kidney. In brain it is strongly expressed in cerebellum, followed by the occipital pole and the frontal lobe
KEGG pathways: Ether lipid metabolism; Glycerophospholipid metabolism; Metabolic pathways; Phosphatidylethanolamine (PE) biosynthesis, ethanolamine => PE
BioCyc pathways: phosphatidylethanolamine biosynthesis II
Reactome pathways: Glycerophospholipid biosynthesis; Metabolism; Metabolism of lipids and lipoproteins; Phospholipid metabolism; Synthesis of PE
GO function: ethanolaminephosphotransferase activity (IEA); metal ion binding (IEA)
GO process: glycerophospholipid biosynthetic process (TAS); phosphatidylethanolamine biosynthetic process (TAS); phospholipid metabolic process (TAS); small molecule metabolic process (TAS)
GO component: endoplasmic reticulum membrane (TAS); integral component of membrane (IEA)
Domains: CDP-alcohol phosphatidyltransferase; Choline/ethanolamine phosphotransferase